# EFNB1
Type: protein
Organism: Homo sapiens
Identifier: P98172
Protein name: Ephrin-B1

Targets:
1. EFNB1 up-regulates EPHB1 by binding. PMID 11713248
2. EFNB1 up-regulates EPHB3 by binding. PMID 9330863
3. EFNB1 up-regulates EPHB4 by binding. PMID 9330863